sodium arsenite
Oryctolagus cuniculus, Comparative Toxicogenomics Database, MeSH C017947

Interactions in context:
- Adenosine Diphosphate inhibits the reaction [[GAPDH protein co-treated with NAD co-treated with Glyceraldehyde 3-Phosphate co-treated with Glutathione] results in increased reduction of sodium arsenite analog] (PMID 15788719)
- Adenosine Triphosphate inhibits the reaction [[GAPDH protein co-treated with NAD co-treated with Glyceraldehyde 3-Phosphate co-treated with Glutathione] results in increased reduction of sodium arsenite analog] (PMID 15788719)
- [GAPDH protein co-treated with NAD co-treated with Glyceraldehyde 3-Phosphate co-treated with Glutathione] results in increased reduction of sodium arsenite analog (PMID 15788719)
- heptelidic acid inhibits the reaction [[GAPDH protein co-treated with NAD co-treated with Glyceraldehyde 3-Phosphate co-treated with Glutathione] results in increased reduction of sodium arsenite analog] (PMID 15788719)
- NAD analog inhibits the reaction [[GAPDH protein co-treated with NAD co-treated with Glyceraldehyde 3-Phosphate co-treated with Glutathione] results in increased reduction of sodium arsenite analog] (PMID 15788719)
- NADP inhibits the reaction [[GAPDH protein co-treated with NAD co-treated with Glyceraldehyde 3-Phosphate co-treated with Glutathione] results in increased reduction of sodium arsenite analog] (PMID 15788719)
- [sodium arsenite co-treated with Dithiothreitol] inhibits the reaction [Hydrogen Peroxide results in decreased activity of [GAPDH protein binds to GAPDH protein binds to GAPDH protein binds to GAPDH protein]] (PMID 10403526)
- [sodium arsenite co-treated with Dithiothreitol] inhibits the reaction [Nitroprusside results in decreased activity of [GAPDH protein binds to GAPDH protein binds to GAPDH protein binds to GAPDH protein]] (PMID 10403526)
- [sodium arsenite co-treated with Dithiothreitol] inhibits the reaction [S-Nitroso-N-Acetylpenicillamine results in decreased activity of [GAPDH protein binds to GAPDH protein binds to GAPDH protein binds to GAPDH protein]] (PMID 10403526)
- sodium arsenite inhibits the reaction [S-Nitroso-N-Acetylpenicillamine results in increased metabolism of [GAPDH protein binds to GAPDH protein binds to GAPDH protein binds to GAPDH protein]] (PMID 10403526)
